Text mining of the figure suggests these Homo sapiens genes: MAK, TH, AMT, TNF

Caption: Integration of HTS and CTD informs disease-pathway connections. Left: Network diagrams of gene-pathway connections for pathways associated with Parkinson’s disease in CTD. Networks generated for (A) Polymarcine, (B) EBDC fungicide class, from genes in the union dataset (HTS + CTD). Right: Mechanistic view of TNF signaling pathway generated using Pathview. Genes color coded by direction of activity determined from chemical-gene association in HTS assay. (A) Polymarcine, gene-pathway connections from narrowed down to just PD connections. (B) EBDC fungicides (polymarcine, maneb, mancozeb), gene-pathway connections from .6a narrowed down to just polymarcine and other EBDC fungicides. Activity in the TNF signaling pathway is shown for all three chemicals colored by: Left = Polymarcine, Middle = Maneb, Right = Mancozeb.
Paper: Integration of curated and high-throughput screening data to elucidate environmental influences on disease pathways. Marissa B. Kosnik, et al. Comput Toxicol. ;12:100094. PMC6709694, F4
Pathway figure: Integration of HTS and CTD informs disease-pathway connections
